Pathway: menaquinone biosynthesis
Organism: Mycobacterium sp. (strain MCS)

Class: Quinol/quinone metabolism

Member: 2-succinyl-5-enolpyruvyl-6-hydroxy-3-cyclohexene-1-carboxylate synthase, gene menD (Mmcs_0751), UniProt Q1BE13, EC 2.2.1.9
  isochorismate + 2-oxoglutarate + H(+) = 5-enolpyruvoyl-6-hydroxy-2-succinyl-cyclohex-3-ene-1-carboxylate + CO2 [RHEA:25593]
  Cofactors: Mg(2+), Mn(2+), thiamine diphosphate
  Evidence for the pathway: by sequence model

Sub-pathway: menaquinol from 1,4-dihydroxy-2-naphthoate
Step 2 of 2: Demethylmenaquinone methyltransferase, gene menG (Mmcs_0763), UniProt Q1BE01, EC 2.1.1.163
  a 2-demethylmenaquinol + S-adenosyl-L-methionine = a menaquinol + S-adenosyl-L-homocysteine + H(+) [RHEA:42640]
  Function: Methyltransferase required for the conversion of demethylmenaquinol (DMKH2) to menaquinol (MKH2).
  Evidence for the pathway: by sequence model
